Organism: Homo sapiens

Regulation collected from pathway and interaction resources:
1. MIA (Melanoma-derived growth regulatory protein) acts on [this gene product] [CellTalkDB, Cellinker, Fantom5, Ramilowski2015, STRING, connectomeDB2020, iTALK; PMID 19200257]
2. Signalling regulators without a cited paper, each acts on [this gene product]: MIA [Ramilowski2015]
3. Binding partners, no direction known: [this gene product] [CellPhoneDB, HPRD; PMID 10861224]

Intercellular roles and location: adhesion, cell adhesion, cell surface, cell surface ligand, plasma membrane, plasma membrane transmembrane, receptor, transmembrane, transmembrane predicted

Target: CDH7
Identifier: Q9ULB5
Protein name: Cadherin-7